1-phosphatidylinositol 4,5-bisphosphate phosphodiesterase gamma-1 without zinc (1-phosphatidylinositol 4,5-bisphosphate phosphodiesterase gamma-1, PLCG1, UniProt P19174)

Organism: Homo sapiens
EC: 3.1.4.11

Function:
Mediates the production of the second messenger molecules diacylglycerol (DAG) and inositol 1,4,5-trisphosphate (IP3). Plays an important role in the regulation of intracellular signaling cascades. Becomes activated in response to ligand-mediated activation of receptor-type tyrosine kinases, such as PDGFRA, PDGFRB, FGFR1, FGFR2, FGFR3 and FGFR4. Plays a role in actin reorganization and cell migration.

Reactions it takes part in:
1-phosphatidylinositol 4,5-bisphosphate phosphodiesterase gamma-1 without zinc + Water => Phosphatidylinositol 4,5-bisphosphate

Regulation:
Linker for activation of T-cells family member 1 with Phosphate activates (+) 1-phosphatidylinositol 4,5-bisphosphate phosphodiesterase gamma-1 without zinc